EC 4.1.2.13: fructose-bisphosphate aldolase (BRENDA) (part 1 of 9)
Reaction: D-fructose 1,6-bisphosphate = glycerone phosphate + D-glyceraldehyde 3-phosphate
Class: Lyases > Carbon-carbon lyases > Aldehyde-lyases
Synonyms: (Zn2+)-dependent D-fructose-1,6-bisphosphate aldolase, 1,6-Diphosphofructose aldolase, 37 kDa major allergen, 41 kDa antigen, ALD, ALDC, AldO, aldoA, Aldob, ALDOC, aldolase, aldolase A, aldolase B, aldolase C, aldolase, fructose diphosphate, ALDP, bifunctional fructose-1,6-bisphosphate aldolase/phosphatase, Brain-type aldolase, Ca-FBA-II, CE1, CE2, CI-FBA, class I Fba, class I fructose 1,6-bisphosphate aldolase, class I fructose bisphosphate aldolase, class I fructose-1,6-bisphosphate aldolase, class I muscle fructose bis-phosphate aldolase, class II aldolase, class II FBA, class II FBP aldolase, class II fructose 1,6-bisphosphate aldolase, class II fructose bisphosphate aldolase, class II fructose-1,6-bisphosphate aldolase, class IIa fructose 1,6-bisphosphate aldolase, class IIb fructose 1,6-bisphosphate aldolase, class-II fructose-1,6-bisphosphate aldolase, ClassII FBP-aldolase, CoFBA1, CoFBA2, CoFBA3, CoFBA4, D-fructose-1,6-bisphosphate aldolase, D-fructose-1,6-bisphosphate D-glyceraldehyde-3-P-lyase, D-fructose-6-phosphate aldolase, Diphosphofructose aldolase, DLF, EC 4.1.2.7, F1,6-P2 aldolase, F1,6P2 aldolase, F16BP aldolase, FBA, FBA class II, FBA-II, Fba1, Fba1p, Fba2, FBA3, FBA7, FbaA, FbaB, FbaC, FBAld, FbaP, FBP aldolase, FBP aldolase/phosphatase, FBP-aldolase, FBPA, FBPA I, FBPA-1, FBPA/P, FDP aldolase, FPA, Fru-1,6-P2 aldolase, Fru-P2A, Fructoaldolase, fructose 1,6 bisphosphate aldolase, fructose 1,6-(bis)phosphate aldolase, fructose 1,6-biphosphate aldolase, fructose 1,6-bisphosphatase/aldolase, Fructose 1,6-bisphosphate aldolase, fructose 1,6-bisphosphate aldolase/phosphatase, Fructose 1,6-diphosphate aldolase, Fructose 1-monophosphate aldolase, Fructose 1-phosphate aldolase, fructose bis-phosphate aldolase, Fructose bisphosphate aldolase, Fructose diphosphate aldolase, fructose-1,6-biphosphate aldolase, fructose-1,6-bisphosphate (FBP) aldolase/phosphatase, fructose-1,6-bisphosphate aldolase, fructose-1,6-bisphosphate aldolase 1, fructose-1,6-bisphosphate aldolase A, fructose-1,6-bisphosphate aldolase B, fructose-1,6-bisphosphate aldolase class II, fructose-1,6-bisphosphate aldolase/phosphatase, fructose-1,6-bisphosphate muscle aldolase, Fructose-1,6-bisphosphate triosephosphate-lyase, fructose-6-phosphate aldolase, fructose-bisphosphate aldolase, fructose-bisphosphate aldolase A, FSA, fuculose aldolase, H2846, heat-induced protein 44, HIP44, IgE-binding allergen, ketose 1-phosphate aldolase, KLLA0E07569g, Leishmania aldolase, Liver-type aldolase, MGA3_01355, MJ0400-His6, More, MtFBA, Muscle-type aldolase, Ov-fba-1, OvFBPA-1, Pcal_0111, Phosphofructoaldolase, rcc01707, RS00435, SMALDO, SSO0286, STK_03180, TgALD1, Tneu_0133, TnFBPAP, Tt-FBPA, zerebrin II, zymohexase
BRENDA pathways: degradation of sugar alcohols; glycolysis; metabolism of disaccharids; photosynthesis
KEGG pathways: Biosynthesis of secondary metabolites; Carbon fixation in photosynthetic organisms; Fructose and mannose metabolism; Galactose metabolism; Glycolysis / Gluconeogenesis; Methane metabolism; Microbial metabolism in diverse environments; Pentose phosphate pathway
MetaCyc pathways: 1,3-propanediol biosynthesis (engineered); Calvin-Benson-Bassham cycle; D-galactosamine and N-acetyl-D-galactosamine degradation; D-tagatose degradation; N-acetyl-D-galactosamine degradation; fluoroacetate and fluorothreonine biosynthesis; formaldehyde assimilation II (assimilatory RuMP Cycle); formaldehyde assimilation III (dihydroxyacetone cycle); galactitol degradation; gluconeogenesis I; gluconeogenesis II (Methanobacterium thermoautotrophicum); gluconeogenesis III; glycolysis I (from glucose 6-phosphate); glycolysis II (from fructose 6-phosphate); glycolysis III (from glucose); glycolysis IV; glycolysis V (Pyrococcus); lactose and galactose degradation I; pentose phosphate pathway (non-oxidative branch) II; sedoheptulose bisphosphate bypass; sucrose biosynthesis I (from photosynthesis); sucrose degradation V (sucrose alpha-glucosidase)

Misset, O.; Opperdoes, F.R. Simultaneous purification of hexokinase, class-I fructose-bisphosphate aldolase, triosephosphate isomerase and phosphoglycerate kinase from Trypanosoma brucei (1984), Eur. J. Biochem., 144, 475-483.
Organisms: Trypanosoma brucei
Substrates and products: D-fructose 1,6-bisphosphate -> glycerone phosphate + D-glyceraldehyde 3-phosphate; D-Fructose 1-phosphate -> Glycerone phosphate + D-glyceraldehyde (at 15% of the activity with fructose 1,6-diphosphate)
Inhibitors (-): EDTA (insensitive); NaBH4 (in presence of substrate); Zn2+ (ZnSO4)
Stability: freezing inactivates
Storage: 4°C, no loss of activity after 2 months
Purification: simultaneous purification of EC 2.7.1.1, EC 4.1.2.13, EC 5.3.1.1, and EC 2.7.2.3

Morse, D.E.; Horecker, B.L. The mechanism of action of aldolases (1968), Adv. Enzymol. Relat. Areas Mol. Biol., 31, 125-181.
Organisms: Anacystis sp., Aspergillus sp., Bacillus sp. (in: Bacteria), Brucella sp., Candida sp. (in: Saccharomycetales), Chlamydomonas sp., Clostridium sp., Corynebacterium sp., Erwinia sp., Escherichia coli, Euglena sp., Lactobacillus sp., Mycobacterium sp., Oryctolagus cuniculus, Penicillium sp., Pseudomonas sp., Saccharomyces sp., Veillonella sp.
Reaction and mechanism: D-fructose 1,6-bisphosphate = glycerone phosphate + D-glyceraldehyde 3-phosphate (in class I fructose diphosphate aldolases a Schiff base intermediate is formed between glycerone phosphate or fructose 1,6-diphosphate and an epsilon-amino group of a Lys residue at the active site of the enzyme) [Oryctolagus cuniculus]
Substrates and products: D-fructose 1,6-bisphosphate -> glycerone phosphate + D-glyceraldehyde 3-phosphate [Escherichia coli, Oryctolagus cuniculus, Pseudomonas sp., Corynebacterium sp., Bacillus sp. (in: Bacteria), Mycobacterium sp., Lactobacillus sp., Chlamydomonas sp., Clostridium sp., Brucella sp., Erwinia sp., Veillonella sp., Saccharomyces sp., Candida sp. (in: Saccharomycetales), Aspergillus sp., Penicillium sp., Anacystis sp., Euglena sp.]; D-Fructose 1-phosphate -> Glycerone phosphate + D-glyceraldehyde [Escherichia coli, Oryctolagus cuniculus]; Glycerone phosphate + D-glyceraldehyde 3-phosphate -> D-Fructose 1,6-bisphosphate [Escherichia coli, Oryctolagus cuniculus, Pseudomonas sp., Corynebacterium sp., Bacillus sp. (in: Bacteria), Mycobacterium sp., Lactobacillus sp., Chlamydomonas sp., Clostridium sp., Brucella sp., Erwinia sp., Veillonella sp., Saccharomyces sp., Candida sp. (in: Saccharomycetales), Aspergillus sp., Penicillium sp., Anacystis sp., Euglena sp.]
Metals and ions: Co2+ (loosely bound Fe2+ or Co2+) [Clostridium sp., Anacystis sp.]; Fe2+ (loosely bound Fe2+ or Co2+) [Clostridium sp., Anacystis sp.]; K+ (stimulates) [Clostridium sp., Anacystis sp.]; metalloaldolase class II, a divalent metal ion is an integral and essential component of the enzyme [Escherichia coli, Pseudomonas sp., Corynebacterium sp., Bacillus sp. (in: Bacteria), Mycobacterium sp., Lactobacillus sp., Chlamydomonas sp., Clostridium sp., Brucella sp., Erwinia sp., Veillonella sp., Saccharomyces sp., Candida sp. (in: Saccharomycetales), Aspergillus sp., Penicillium sp., Anacystis sp., Euglena sp.]; class I fructose diphosphate aldolases, Schiff-base forming, does not require a metal ion [Oryctolagus cuniculus]; NH4+ (stimulates) [Clostridium sp., Anacystis sp.]
Inhibitors (-): EDTA (inhibition is fully reversed by a divalent metal ion) [Anacystis sp., Aspergillus sp., Bacillus sp. (in: Bacteria), Brucella sp., Candida sp. (in: Saccharomycetales), Chlamydomonas sp., Clostridium sp., Corynebacterium sp., Erwinia sp., Escherichia coli, Euglena sp., Lactobacillus sp., Mycobacterium sp., Penicillium sp., Pseudomonas sp., Saccharomyces sp., Veillonella sp.]; NaBH4 (metalloaldolases are indifferent) [Chlamydomonas sp.]; NaBH4 (irreversible inactivation) [Oryctolagus cuniculus]
KM: 0.002 mM for D-fructose 1,6-bisphosphate (liver) [Oryctolagus cuniculus]; 0.06 mM for D-fructose 1,6-bisphosphate (muscle) [Oryctolagus cuniculus]; 0.3 mM for D-glyceraldehyde 3-phosphate (liver) [Oryctolagus cuniculus]; 0.4 mM for glycerone phosphate (liver) [Oryctolagus cuniculus]; 0.8 mM for fructose 1-phosphate (liver) [Oryctolagus cuniculus]; 1 mM for D-glyceraldehyde 3-phosphate (muscle) [Oryctolagus cuniculus]; 2 mM for glycerone phosphate (muscle) [Oryctolagus cuniculus]; 10 mM for fructose 1-phosphate (muscle) [Oryctolagus cuniculus]
Source tissue: liver [Oryctolagus cuniculus]; muscle [Oryctolagus cuniculus]
Molecular weight: 142000-160000 Da (ultracentrifugation experiments) [Oryctolagus cuniculus]
Thermal stability: 37 °C (native enzyme is completely stable) [Oryctolagus cuniculus]

Vimard, C.; Orsini, G.; Goldberg, M.E. Renaturation of acid-denatured rabbit muscle aldolase (1975), Eur. J. Biochem., 51, 521-527.
Organisms: Oryctolagus cuniculus
Substrates and products: D-fructose 1,6-bisphosphate -> glycerone phosphate + D-glyceraldehyde 3-phosphate
Source tissue: muscle
Renaturation: renaturation of acid-denatured enzyme

Guha, A. Fructose-diphosphate aldolase from lobster muscle (1975), Methods Enzymol., 42C, 223-228.
Organisms: Lobster
Substrates and products: D-fructose 1,6-bisphosphate -> glycerone phosphate + D-glyceraldehyde 3-phosphate; D-Fructose 1-phosphate -> Glycerone phosphate + D-glyceraldehyde (at 2% of the activity with fructose 1,6-diphosphate)
Specific activity: 14.8 µmol/min/mg
Source tissue: muscle (tail muscle)
Molecular weight: 160000 Da (gel filtration, equilibrium sedimentation)

Willard, J.M.; Gibbs, M. Fructose-diphosphate aldolase from blue-green algae (1975), Methods Enzymol., 42C, 228-234.
Organisms: Synechococcus elongatus PCC 7942 = FACHB-805
Substrates and products: D-fructose 1,6-bisphosphate -> glycerone phosphate + D-glyceraldehyde 3-phosphate; sedoheptulose 1,7-bisphosphate -> glycerone phosphate + D-erythrose 4-phosphate (at 59% of the activity with fructose 1,6-diphosphate)
Metals and ions: Fe2+ (maximal activity only when both 8 mM Cys and 0.1 mM Fe2+ are present. Fe3+ or Mn2+ can replace Fe2+); Fe3+ (maximal activity only when both 8 mM Cys and 0.1 mM Fe2+ are present. Fe3+ or Mn2+ can replace Fe2+); K+ (no effect); Mn2+ (maximal activity only when both 8 mM Cys and 0.1 mM Fe2+ are present. Fe3+ or Mn2+ can replace Fe2+)
Activators (+): Cys (maximal activity only when both 8 mM Cys and 0.1 mM Fe2+ are present. Fe3+ or Mn2+ can replace Fe2+)
KM: 0.16 mM for D-fructose 1,6-bisphosphate; 10 mM for sedoheptulose 1,7-diphosphate
Specific activity: 128 µmol/min/mg
Molecular weight: 137000 Da (sucrose density gradient centrifugation)
pH optimum: 7.6

Horecker, B.L. Fructose bisphosphate aldolase from spinach (1975), Methods Enzymol., 42C, 234-239.
Organisms: Spinacia oleracea
Substrates and products: D-fructose 1,6-bisphosphate -> glycerone phosphate + D-glyceraldehyde 3-phosphate
Metals and ions: class I fructose diphosphate aldolases, Schiff-base forming, does not require a metal ion
Specific activity: 6.5 µmol/min/mg
Source tissue: leaf
Subunits: tetramer (4 * 30000)
Molecular weight: 30000 Da (4 * 30000); 120000 Da (determination of sedimentation velocity)

Penhoet, E.E.; Rutter, W.J. Detection and isolation of mammalian fructose-diphosphate aldolases (1975), Methods Enzymol., 42C, 240-249.
Organisms: Oryctolagus cuniculus
Substrates and products: D-fructose 1,6-bisphosphate -> glycerone phosphate + D-glyceraldehyde 3-phosphate
Source tissue: muscle

Lebherz, H.G.; Rutter, W.J. The class I (Schiff base) fructose-diphosphate aldolase of Peptococcus aerogenes (1975), Methods Enzymol., 42C, 249-258.
Organisms: Peptoniphilus asaccharolyticus, Peptoniphilus asaccharolyticus 228
Reaction and mechanism: D-fructose 1,6-bisphosphate = glycerone phosphate + D-glyceraldehyde 3-phosphate (in class I fructose diphosphate aldolases a Schiff base intermediate is formed between glycerone phosphate or fructose 1,6-diphosphate and an epsilon-amino group of a Lys residue at the active site of the enzyme) [Peptoniphilus asaccharolyticus]
Substrates and products: D-fructose 1,6-bisphosphate -> glycerone phosphate + D-glyceraldehyde 3-phosphate [Peptoniphilus asaccharolyticus, Peptoniphilus asaccharolyticus 228]; D-Fructose 1-phosphate -> Glycerone phosphate + D-glyceraldehyde [Peptoniphilus asaccharolyticus, Peptoniphilus asaccharolyticus 228]
Metals and ions: no metal requirement [Peptoniphilus asaccharolyticus]
Inhibitors (-): NaBH4 (inactivation) [Peptoniphilus asaccharolyticus]
Specific activity: 14.8 µmol/min/mg [Peptoniphilus asaccharolyticus]
Subunits: monomer (1 * 33000) [Peptoniphilus asaccharolyticus]
Molecular weight: 33000 Da [Peptoniphilus asaccharolyticus]
pH optimum: 6.5-8.5 (with D-fructose 1,6-bisphosphate as substrate) [Peptoniphilus asaccharolyticus]; 7.5 (with fructose 1-phosphate as substrate) [Peptoniphilus asaccharolyticus]

Anderson, L.E.; Heinrikson, R.L.; Noyes, C. Chloroplast and cytoplasmic enzymes (1975), Arch. Biochem. Biophys., 169, 262-268.
Organisms: Pisum sativum
Substrates and products: D-fructose 1,6-bisphosphate -> glycerone phosphate + D-glyceraldehyde 3-phosphate; D-Fructose 1-phosphate -> Glycerone phosphate + D-glyceraldehyde
KM: 0.007 mM for fructose 1-phosphate (chloroplastic enzyme); 0.008 mM for fructose 1-phosphate (cytoplasmic enzyme); 0.02 mM for D-fructose 1,6-bisphosphate (enzyme from cytoplasm and chloroplast)
Specific activity: 2 µmol/min/mg
Localisation: chloroplast; cytoplasm
Source tissue: shoot
Subunits: x * 36700, SDS-PAGE
Molecular weight: 36700 Da (x * 36700, SDS-PAGE); 140000 Da (gel filtration)

El-Dorry, H.A.; Bacila, M. Purification and properties of rabbit heart muscle aldolase (1977), Biochim. Biophys. Acta, 480, 305-314.
Organisms: Oryctolagus cuniculus
Substrates and products: D-fructose 1,6-bisphosphate -> glycerone phosphate + D-glyceraldehyde 3-phosphate
Source tissue: heart
pH optimum: 7-8.5
pH range: 5.5-9.1 (pH 5.5: 58% of maximal activity, pH 9.1: 85% of maximal activity)
pH stability: 4-5 (80% loss of activity, irreversible); 10 (30°C, 15 min, 5% loss of activity)
Thermal stability: 30 °C (pH 10, 15 min, 5% loss of activity)
Purification: aldolase A

Pasha, S.T.; Salahuddin, A. Isolation of buffalo muscle aldolase and comparison of its properties with those of rabbit muscle aldolase (1977), Biochim. Biophys. Acta, 483, 435-442.
Organisms: Bos taurus, Oryctolagus cuniculus
Substrates and products: D-fructose 1,6-bisphosphate -> glycerone phosphate + D-glyceraldehyde 3-phosphate [Bos taurus, Oryctolagus cuniculus]
Inhibitors (-): pyridoxal 5'-phosphate [Bos taurus, Oryctolagus cuniculus]
KM: 0.0081 mM for D-fructose 1,6-bisphosphate [Bos taurus]
Specific activity: 25.5 µmol/min/mg [Bos taurus]
Source tissue: muscle [Bos taurus, Oryctolagus cuniculus]
Subunits: tetramer [Oryctolagus cuniculus]; tetramer (4 * 40750, SDS-PAGE) [Bos taurus]
Molecular weight: 40750 Da (4 * 40750, SDS-PAGE) [Bos taurus]; 162000 Da (gel filtration) [Bos taurus]
pH optimum: 8 [Bos taurus]; 8.6 [Oryctolagus cuniculus]

Yeltman, D.R.; Harris, B.G. Purification and characterization of aldolase from human erythrocytes (1977), Biochim. Biophys. Acta, 484, 188-198.
Organisms: Homo sapiens
Substrates and products: D-fructose 1,6-bisphosphate -> glycerone phosphate + D-glyceraldehyde 3-phosphate; D-Fructose 1-phosphate -> Glycerone phosphate + D-glyceraldehyde (at 2.5% of the activity with fructose 1,6-diphosphate)
KM: 0.0071 mM for D-fructose 1,6-bisphosphate; 3 mM for fructose 1-phosphate
Specific activity: 16.1 µmol/min/mg
Source tissue: erythrocyte
Subunits: tetramer (4 * 40000, SDS-PAGE, equilibrium sedimentation in 6 M guanidine/HCl, SDS-PAGE)
Molecular weight: 40000 Da (4 * 40000, SDS-PAGE, equilibrium sedimentation in 6 M guanidine/HCl, SDS-PAGE); 158000 Da (sedimentation equilibrium ultracentrifugation)

Baldwin, S.A.; Perham, R.N.; Stribling, D. Purification and characterization of the class-II D-fructose 1,6-bisphosphate aldolase from Escherichia coli (Crookes' strain) (1978), Biochem. J., 169, 633-641.
Organisms: Escherichia coli, Escherichia coli Crookes
Protein: Crookes' strain [Escherichia coli, Escherichia coli Crookes]
Substrates and products: D-fructose 1,6-bisphosphate -> glycerone phosphate + D-glyceraldehyde 3-phosphate [Escherichia coli, Escherichia coli Crookes]
Metals and ions: K+ (no effect) [Escherichia coli]
Inhibitors (-): Cys [Escherichia coli]; EDTA (activity restored after addition of Zn2+, Co2+ or Mn2+) [Escherichia coli]
KM: 0.12 mM for D-fructose 1,6-bisphosphate [Escherichia coli]
Molecular weight: 78000 Da (ultracentrifugal analysis) [Escherichia coli]; 80000 Da (gel filtration) [Escherichia coli]
pH optimum: 9 [Escherichia coli]
pH range: 7.7-9.3 (pH 7.7: about 40% of maximal activity, pH 9.3: about 95% of maximal activity) [Escherichia coli]

Baldwin, S.A.; Perham, R.N. Novel kinetic and structural properties of the class-I D-fructose 1,6-bisphosphate aldolase from Escherichia coli (Crookes' strain) (1978), Biochem. J., 169, 643-652.
Organisms: Escherichia coli, Escherichia coli Crookes
Protein: Crookes' strain [Escherichia coli, Escherichia coli Crookes]
Substrates and products: D-fructose 1,6-bisphosphate -> glycerone phosphate + D-glyceraldehyde 3-phosphate [Escherichia coli, Escherichia coli Crookes]
Activators (+): 2-oxoglutarate (enhances D-fructose 1,6-bisphosphate-cleavage activity, fructose 1-phosphate-cleavage activity is unaffected) [Escherichia coli]; citrate (enhances activity) [Escherichia coli]; phosphoenolpyruvate (enhances D-fructose 1,6-bisphosphate-cleavage activity, fructose 1-phosphate-cleavage activity is unaffected) [Escherichia coli]; sn-glycerol 3-phosphate (enhances D-fructose 1,6-bisphosphate-cleavage activity, fructose 1-phosphate-cleavage activity is unaffected) [Escherichia coli]
Molecular weight: 140000 Da (gel filtration) [Escherichia coli]; 340000 Da (ultracentrifugal analysis) [Escherichia coli]

Fernandez-Sousa, J.M.; Gavilanes, F.G.; Gavilanes, J.G.; Paredes, J.A. D-Fructose 1,6-bisphosphate aldolase from the dipteran Ceratitis capitata (1978), Arch. Biochem. Biophys., 188, 456-465.
Organisms: Ceratitis capitata
Substrates and products: D-fructose 1,6-bisphosphate -> glycerone phosphate + D-glyceraldehyde 3-phosphate; D-Fructose 1-phosphate -> Glycerone phosphate + D-glyceraldehyde; Glycerone phosphate + D-glyceraldehyde 3-phosphate -> D-Fructose 1,6-bisphosphate
KM: 0.0043 mM for D-fructose 1,6-bisphosphate; 0.057 mM for D-glyceraldehyde 3-phosphate; 0.065 mM for glycerone phosphate; 1.5 mM for fructose 1-phosphate
Specific activity: 10.9 µmol/min/mg; 11 µmol/min/mg
Subunits: tetramer (4 * 30000, SDS-PAGE)
Molecular weight: 30000 Da (4 * 30000, SDS-PAGE); 159000 Da (gel filtration)
pH optimum: 7 (cleavage of fructose 1-phosphate); 7.4 (cleavage of D-fructose 1,6-bisphosphate)
pH range: 5.5-9 (pH 5.5: about 40% of maximal activity, pH 9.0: about 30% of maximal activity); 6-9.5 (about 30% of maximal activity at pH 6.0 and at pH 9.5, D-fructose 1,6-bisphosphate cleavage)
Thermal stability: phosphate and 2-mercaptoethanol protect against thermal inactivation; 37 °C (pH 7.4, 30 min, stable); 65 °C (10 min, complete inactivation)

Bang, S.S.; Baumann, P. Properties of fructose-1,6-diphosphate phosphatase and fructose-1,6-diphosphate aldolase from Pseudomonas putida (1978), Curr. Microbiol., 1, 5-9.
Organisms: Pseudomonas putida
Substrates and products: D-fructose 1,6-bisphosphate -> glycerone phosphate + D-glyceraldehyde 3-phosphate
Metals and ions: Co2+ (completely dependent on CoCl2. Maximal activity at 0.75 mM); K+ (stimulates)
KM: 0.03 mM for D-fructose 1,6-bisphosphate (at pH 7.5 and pH 8.0)
pH optimum: 8.5
pH range: 7-10 (about 25% of maximal activity at pH 7.0 and pH 10.0)
Purification: partial

Chappel, A.; Hoogenraad, N.J.; Holmes, R.S. Purification and properties of native form of rabbit liver aldolase (1978), Biochem. J., 175, 377-382.
Organisms: Oryctolagus cuniculus
Substrates and products: D-fructose 1,6-bisphosphate -> glycerone phosphate + D-glyceraldehyde 3-phosphate; D-Fructose 1-phosphate -> Glycerone phosphate + D-glyceraldehyde (at 25% of the activity with fructose 1,6-diphosphate)
Specific activity: 28 µmol/min/mg
Source tissue: liver
Subunits: tetramer (4 * 41000, SDS-PAGE)
Molecular weight: 41000 Da (4 * 41000, SDS-PAGE)
Thermal stability: 50 °C (pH 7.0, 10 min, stable up to); 60 °C (pH 7.0, 10 min, about 15% loss of activity with D-fructose 1,6-bisphosphate); 80 °C (pH 7.0, 10 min, about 35% loss of activity with D-fructose 1,6-bisphosphate); 90 °C (pH 7.0, 10 min, complete loss of activity with D-fructose 1,6-bisphosphate)

Jones, L.P.; Morita, R.Y.; Becker, R.R. Fructoser-1,6-bisphosphate aldolase from Vibrio marinus. A psychrophilic marine bacterium (1979), Z. Allg. Mikrobiol., 19, 97-106.
Organisms: Moritella marina
Substrates and products: D-fructose 1,6-bisphosphate -> glycerone phosphate + D-glyceraldehyde 3-phosphate
Metals and ions: Cu2+ (stimulates); K+ (stimulates); Mn2+ (activates); Na+ (stimulates); NH4+ (stimulates)
Inhibitors (-): EDTA
Specific activity: 44.29 µmol/min/mg
Molecular weight: 53000 Da (gel filtration)
pH optimum: 6.8-7
Temperature optimum: 28 °C

Brenner-Holzach, O. Properties of fructose 1,6-diphosphate aldolase from Drosophila melanogaster (1979), Arch. Biochem. Biophys., 194, 321-327.
Organisms: Drosophila melanogaster
Substrates and products: D-fructose 1,6-bisphosphate -> glycerone phosphate + D-glyceraldehyde 3-phosphate
Inhibitors (-): Bromoacetate; phosphate
Source tissue: pupa

Götz, F.; Fischer, S.; Schleifer, K.H. Purification and characterisation of an unusually heat-stable and acid/base-stable class I fructose-1,6-bisphosphate aldolase from Staphylococcus aureus (1980), Eur. J. Biochem., 108, 295-301.
Organisms: Staphylococcus aureus
Protein: ATCC 12600
Substrates and products: D-fructose 1,6-bisphosphate -> glycerone phosphate + D-glyceraldehyde 3-phosphate; D-Fructose 1-phosphate -> Glycerone phosphate + D-glyceraldehyde
Metals and ions: Co2+ (no effect); Fe2+ (no effect); Mn2+ (no effect); Zn2+ (no effect)
Inhibitors (-): EDTA (insensitive); glycerone phosphate (inhibition in presence of glycerone phosphate and NaBH4); NaBH4 (inhibition in presence of glycerone phosphate and NaBH4)
KM: 0.045 mM for D-fructose 1,6-bisphosphate; 25 mM for fructose 1-phosphate
Subunits: monomer (1 * 33000, SDS-PAGE)
Molecular weight: 33000 Da (1 * 33000, SDS-PAGE); 34000 Da (sucrose density gradient centrifugation)
pH optimum: 6.5; 7.5-9
pH range: 5.5-9 (pH 5.5: about 25% of maximal activity, pH 9.0: about 75% of maximal activity)
Temperature optimum: 37 °C
Temperature range: 32-43 °C (32°C: about 30% of maximal activity, 43°C: about 10% of maximal activity)
pH stability: 1-12 (5 min, stable)
Thermal stability: 97 °C (90 min, stable); 120 °C (20 min, about 20% loss of activity); 130 °C (10 min, complete inactivation)

Schettino, C.M.; Lima, D.F.; Leyton, J.F.; ElDorry, H.A.; Bacila, M. Studies on the structure of aldolase A from chicken muscle (1981), Biochim. Biophys. Acta, 667, 411-420.
Organisms: Gallus gallus
Reaction and mechanism: D-fructose 1,6-bisphosphate = glycerone phosphate + D-glyceraldehyde 3-phosphate (in class I fructose diphosphate aldolases a Schiff base intermediate is formed between glycerone phosphate or fructose 1,6-diphosphate and an epsilon-amino group of a Lys residue at the active site of the enzyme)
Substrates and products: D-fructose 1,6-bisphosphate -> glycerone phosphate + D-glyceraldehyde 3-phosphate
Inhibitors (-): glycerone phosphate (inhibition in presence of glycerone phosphate and NaBH4); NaBH4
Source tissue: muscle
Molecular weight: structure and amino acid composition

Murphy, D.J.; Walker, D.A. Aldolase from wheat leaves - its properties and subcellular distribution (1981), FEBS Lett., 134, 163-166.
Organisms: Triticum aestivum
Substrates and products: D-fructose 1,6-bisphosphate -> glycerone phosphate + D-glyceraldehyde 3-phosphate; D-Fructose 1-phosphate -> Glycerone phosphate + D-glyceraldehyde; sedoheptulose 1,7-bisphosphate -> glycerone phosphate + D-erythrose 4-phosphate; sedoheptulose 7-phosphate <=> ?
KM: 0.0103 mM for fructose 1-phosphate (chloroplastic enzyme); 0.0195 mM for sedoheptulose 7-phosphate; 0.0205 mM for D-fructose 1,6-bisphosphate
Localisation: chloroplast; cytosol
Source tissue: leaf
Molecular weight: 142000 Da (gel filtration)
pH optimum: 8.5-9.5
pH range: 6.3-9.5 (pH 6.3: about 10% of maximal activity, pH 9.5: about 85% of maximal activity)
Storage: 0°C, pH 8.0, 72% loss of activity after 5 days

Ujita, S.; Kimura, K. Fructose-1,6-bisphosphate aldolase from Bacillus subtilis (1982), Methods Enzymol., 90, 235-241.
Organisms: Bacillus subtilis
Protein: strain PCI 219 and strain 168
Substrates and products: D-fructose 1,6-bisphosphate -> glycerone phosphate + D-glyceraldehyde 3-phosphate; a trace of activity towards fructose 6-phosphate, deoxyribose 5-phosphate and ribose 5-phosphate
Metals and ions: K+ (stimulates); NH4+ (stimulates)
Inhibitors (-): 2-oxoglutarate; Ca2+; Chelators; oxaloacetate; pyruvate; sulfhydryl reagents
Specific activity: 5.3 µmol/min/mg (strain 168, spore); 8.85 µmol/min/mg (strain PCI 219, vegetative cell); 13.2 µmol/min/mg (strain 168, vegetative cell); 32.3 µmol/min/mg (strain PCI 219, spore)
Source tissue: spore; vegetative
Subunits: tetramer (4 * 30000, SDS-PAGE)
Molecular weight: 30000 Da (4 * 30000, SDS-PAGE); 120000 Da (sucrose density gradient centrifugation); 150000 Da (gel filtration)
pH optimum: 7.5

Jayanthi Bai, N.; Ramachandra Pai, M.; Suryanarayana Murthy, P.; Venkitasubramanian, T.A. Fructose-bisphosphate aldolases from Mycobacteria (1982), Methods Enzymol., 90, 241-250.
Organisms: Mycobacterium tuberculosis, Mycolicibacterium smegmatis
Protein: H37Rv, NCTC, 7416: aldolase class I; NCTC, 7416: aldolase class II [Mycobacterium tuberculosis]; CDC No. 46 [Mycolicibacterium smegmatis]
Substrates and products: D-fructose 1,6-bisphosphate -> glycerone phosphate + D-glyceraldehyde 3-phosphate [Mycolicibacterium smegmatis, Mycobacterium tuberculosis]; D-Fructose 1-phosphate -> Glycerone phosphate + D-glyceraldehyde [Mycolicibacterium smegmatis]; D-Fructose 1-phosphate -> Glycerone phosphate + D-glyceraldehyde (no activity) [Mycobacterium tuberculosis]; Glycerone phosphate + D-glyceraldehyde 3-phosphate -> D-Fructose 1,6-bisphosphate (aldol synthesizing activity is only 1.5% of fructose 1,6-diphosphate cleavage) [Mycolicibacterium smegmatis]
Metals and ions: K+ (no effect) [Mycolicibacterium smegmatis]; K+ (stimulates) [Mycobacterium tuberculosis]; Mg2+ (no effect) [Mycolicibacterium smegmatis]; Zn2+ (no effect) [Mycolicibacterium smegmatis]
Inhibitors (-): 1,10-phenanthroline (aldolase class II) [Mycobacterium tuberculosis]; 2,2'-dipyridyl (aldolase class II) [Mycobacterium tuberculosis]; 8-hydroxyquinoline (aldolase class II) [Mycobacterium tuberculosis]; Co2+ [Mycolicibacterium smegmatis]; Cu2+ [Mycolicibacterium smegmatis]; EDTA [Mycobacterium tuberculosis]; EDTA (insensitive) [Mycolicibacterium smegmatis]; Fe2+ [Mycolicibacterium smegmatis]; Mn2+ [Mycolicibacterium smegmatis]
KM: 0.002 mM for D-fructose 1,6-bisphosphate [Mycolicibacterium smegmatis]; 0.08 mM for D-fructose 1,6-bisphosphate (aldolase class II) [Mycobacterium tuberculosis]; 10 mM for fructose 1-phosphate [Mycolicibacterium smegmatis]
Subunits: tetramer (4 * 40000, SDS-PAGE) [Mycolicibacterium smegmatis]
Molecular weight: 40000 Da (4 * 40000, SDS-PAGE) [Mycolicibacterium smegmatis]; 158000 Da (gel filtration) [Mycolicibacterium smegmatis]
pH optimum: 7.9 [Mycolicibacterium smegmatis]; 8.6 (aldolase class II) [Mycobacterium tuberculosis]
pH stability: 5 (30 min, 90% loss of activity) [Mycobacterium tuberculosis]
Stability: carboxypeptidase A treatment results in 20% inactivation. Complete protection by D-fructose 1,6-bisphosphate [Mycolicibacterium smegmatis]
Storage: -20°C, stable for 3 weeks [Mycolicibacterium smegmatis]; -20°C, stable for 4 weeks [Mycobacterium tuberculosis]

Yeltman, D.R.; Harris, B.G. Fructose-bisphosphate aldolase from human erythrocytes (1982), Methods Enzymol., 90, 251-254.
Organisms: Homo sapiens
Substrates and products: D-fructose 1,6-bisphosphate -> glycerone phosphate + D-glyceraldehyde 3-phosphate
KM: 0.0071 mM for D-fructose 1,6-bisphosphate; 3 mM for fructose 1-phosphate
Specific activity: 16.1 µmol/min/mg
Source tissue: erythrocyte
Subunits: tetramer (4 * 40000, SDS-PAGE, equilibrium sedimentation in 6 M guanidine/HCl, SDS-PAGE)
Molecular weight: 40000 Da (4 * 40000, SDS-PAGE, equilibrium sedimentation in 6 M guanidine/HCl, SDS-PAGE); 158000 Da (sedimentation equilibrium ultracentrifugation)

Kochman, M.; Kwiatowska, D. Fructose-bisphosphate aldolase from Ascaris suum (1982), Methods Enzymol., 90, 254-258.
Organisms: Ascaris suum
Substrates and products: D-fructose 1,6-bisphosphate -> glycerone phosphate + D-glyceraldehyde 3-phosphate; D-Fructose 1-phosphate -> Glycerone phosphate + D-glyceraldehyde
KM: 0.001 mM for D-fructose 1,6-bisphosphate; 2 mM for fructose 1-phosphate
Specific activity: 10.7 µmol/min/mg
Source tissue: muscle

Kochman, M.; Hargrave, P.A.; Buczylko, J. Fructose-bisphosphate aldolase from Helix pomatia (1982), Methods Enzymol., 90, 259-263.
Organisms: Helix pomatia
Substrates and products: D-fructose 1,6-bisphosphate -> glycerone phosphate + D-glyceraldehyde 3-phosphate; D-Fructose 1-phosphate -> Glycerone phosphate + D-glyceraldehyde (5% of the activity with fructose 1,6-diphosphate)
Inhibitors (-): ADP; AMP; ATP; NaBH4 (in presence of substrate)
KM: 0.0003 mM for D-fructose 1,6-bisphosphate; 1 mM for fructose 1-phosphate

Gasperini, C.; Pupillo, P. Aldolase isoenzymes of maize leaves (1983), Plant Sci. Lett., 28, 163-171.
Organisms: Zea mays
Substrates and products: D-fructose 1,6-bisphosphate -> glycerone phosphate + D-glyceraldehyde 3-phosphate
Specific activity: 0.3 µmol/min/mg
Source tissue: leaf (etiolated leaves contain 2 isoenzymes)

Krueger, I.; Schnarrenberger, C. Purification, subunit structure and immunological comparison of fructose-bisphosphate aldolases from spinach and corn leaves (1983), Eur. J. Biochem., 136, 101-106.
Organisms: Spinacia oleracea, Zea mays
Substrates and products: D-fructose 1,6-bisphosphate -> glycerone phosphate + D-glyceraldehyde 3-phosphate [Spinacia oleracea, Zea mays]
Inhibitors (-): glycerone phosphate [Zea mays]
Specific activity: 6.4 µmol/min/mg [Zea mays]; 7.18 µmol/min/mg (cytosolic enzyme) [Spinacia oleracea]; 7.8 µmol/min/mg (chloroplastic enzyme) [Spinacia oleracea]
Localisation: chloroplast [Spinacia oleracea, Zea mays]; cytosol [Spinacia oleracea, Zea mays]
Source tissue: leaf [Spinacia oleracea, Zea mays]
Subunits: tetramer [Zea mays]; tetramer (4 * 38000, cytosolic enzyme, SDS-PAGE) [Spinacia oleracea]; tetramer (4 * 35000, chloroplastic enzyme, SDS-PAGE) [Spinacia oleracea]
Molecular weight: 35000 Da (4 * 35000, chloroplastic enzyme, SDS-PAGE) [Spinacia oleracea]; 38000 Da (4 * 38000, cytosolic enzyme, SDS-PAGE) [Spinacia oleracea]; 143000 Da (cytosolic enzyme, sucrose density gradient centrifugation) [Spinacia oleracea]; 148000 Da (chloroplastic enzyme, method of Martin and Ames) [Spinacia oleracea]
Thermal stability: 50 °C (chloroplastic enzyme, half-life: 3 min) [Spinacia oleracea]

Lebherz, H.G.; Leadbetter, M.M.; Bradshaw, R.A. Isolation and characterization of the cytosolic and chloroplast forms of spinach leaf fructose diphosphate aldolase (1984), J. Biol. Chem., 259, 1011-1017.
Organisms: Spinacia oleracea
Substrates and products: D-fructose 1,6-bisphosphate -> glycerone phosphate + D-glyceraldehyde 3-phosphate
Localisation: chloroplast (acidic isoenzyme); cytosol (basic isoenzyme)
Source tissue: leaf
Subunits: x * 40000, cytosolic isoenzyme, SDS-PAGE; x * 38000, chloroplastic isoenzyme, SDS-PAGE
Molecular weight: 38000 Da (x * 38000, chloroplastic isoenzyme, SDS-PAGE); 40000 Da (x * 40000, cytosolic isoenzyme, SDS-PAGE)
Renaturation: enzyme does not refold into an enzymatically active conformation following denaturation

Abraham, M.; Horvath, L.; Simon, M.; Szajani, B.; Boross, L. Characterization and comparison of soluble and immobilized pig muscle aldolases (1985), Appl. Biochem. Biotechnol., 11, 91-100.
Organisms: Sus scrofa
Substrates and products: D-fructose 1,6-bisphosphate -> glycerone phosphate + D-glyceraldehyde 3-phosphate
KM: 0.15 mM for D-fructose 1,6-bisphosphate (immobilized enzyme)
Source tissue: muscle
pH optimum: 7.3 (soluble enzyme); 7.5 (immobilized enzyme)
pH range: 6-9 (pH 6.0: about 75% of maximal activity, pH 9.0: about 70% of maximal activity, immobilized enzyme); 6-9 (pH 6.0: about 85% of maximal activity, pH 9.0: about 60% of maximal activity, soluble enzyme)
Temperature optimum: 40 °C (soluble enzyme); 45 °C (immobilized enzyme)
Temperature range: 25-50 °C (25°C: about 90% of maximal activity, 50°C: about 50% of maximal activity, immobilized enzyme); 25-50 °C (25°C: about 95% of maximal activity, 50°C: about 50% of maximal activity, soluble enzyme)
pH stability: 6-7.5 (maximal thermal stability in the pH-range, soluble enzyme); 7-7.5 (maximal thermal stability in the pH-range, immobilized enzyme)
Thermal stability: 50 °C (about 10% loss of activity of soluble enzyme and immobilized enzyme after 100 min); 55 °C (about 25% loss of activity of the soluble enzyme after 100 min); 55 °C (about 10% loss of activity of the immobilized enzyme after 100 min); 60 °C (about 25% loss of activity of the immobilized enzyme after 100 min); 60 °C (about 50% loss of activity of the soluble enzyme after 100 min); 65 °C (complete inactivation of the soluble enzyme after 40 min, complete inactivation of the immobilized enzyme after 70 min)
Stability: at 1-4 M urea, slight decrease in activity of the immobilized enzyme. In 5 M urea significant decrease in activity after 2 h. In 3 M urea the soluble enzyme unfolded and dissociated totally during 2 h; immobilization by covalent attachment to a polyacrylamide matrix containing carboxylic functional groups increases stability